Relations of Homo sapiens (23S)-23,25-dihydroxycalciol in Recon X, through Pathway Commons
Pathway Commons derived these pairs by rule from the database's reactions. Any PMIDs belong to those reactions, and may not test the pair.

(23S)-23,25-dihydroxycalciol is produced from calcidiol [PMID 11012668].
(23S)-23,25-dihydroxycalciol is used to produce (23S)-23,25,26-trihydroxycalciol [PMID 11012668].